Possible Homo sapiens genes, matched automatically to the figure's text: RCE1

Caption: Biosynthetic pathway for α-factor peptide.
Paper: Recent Advances in the Synthesis of C-Terminally Modified Peptides. Christine A. Arbour, et al. Org Biomol Chem. ;18(37):7253-7272. PMC9508648, SF3
Pathway figure: Recent Advances in the Synthesis of C-Terminally Modified Peptides
